Fructose and mannose metabolism in Plasmodium berghei
Subsystem of iAM_Pb448, a genome-scale metabolic model of Plasmodium berghei. It holds 3 reactions and 3 genes.
The model file names no subsystems; reactions are grouped by the subsystem or pathway that their identifiers have in BiGG, VMH, KEGG or MetaCyc, so a group may be only a fragment of its pathway.

- GDP-4-dehydro-6-deoxy-D-mannose + H+ + Nicotinamide adenine dinucleotide phosphate - reduced -> GDP-L-fucose + Nicotinamide adenine dinucleotide phosphate in the cytosol. GDP-L-fucose synthase (EC 1.1.1.271), encoded by PBANKA_121240. Rhea 18888, 18885; KEGG R05692; MetaNetX MNXR100108.
- GTP + H+ + D-Mannose 1-phosphate -> GDP-D-mannose + Diphosphate in the cytosol. Mannose 1 phosphate guanylyltransferase (EC 2.7.7.13), encoded by PBANKA_102230. Rhea 15230, 15232; KEGG R00885; MetaNetX MNXR101375.
- D-Glucose + H+ + Nicotinamide adenine dinucleotide - reduced -> Nicotinamide adenine dinucleotide + D-Sorbitol in the cytosol. Aldehyde Reductase (EC 1.1.1.21), encoded by PBANKA_114050. MetaNetX MNXR103511.

Genes: PBANKA_121240, PBANKA_102230, PBANKA_114050